Category: ATPase H+/K+ transporting
Organism: Homo sapiens
Source: HGNC, mainclass

Members (3):
- ATP12A, ATP4A, ATP4B